MNXR185387: reaction in the MetaNetX namespace

Reaction: 7(8),7'(8')-tetrahydrojusticidin B (MNXM15012) = (-)-matairesinol (MNXM728120)
Not balanced or not checked.

The same reaction in each source database:
- MetaCyc RXN-19421: (-)-matairesinol => 7(8),7'(8')-tetrahydrojusticidin B
- ModelSEED rxn43814: Matairesinol = 7(8) 7'(8')-tetrahydrojusticidin B
